Rgs18 (MGI:MGI:1927498)
Organism: Mus musculus
Type: Gene Ontology causal activity model

Annotated activities:
- Rgs18 has GTPase activator activity [direct assay: PMID 11342430]
- Rgs18 acts causally upstream of or within regulation of G protein-coupled receptor signaling pathway [direct assay: PMID 11042171]
- Rgs18 acts causally upstream of or within G protein-coupled receptor signaling pathway [physical interaction: PMID 11342430]
Other statements:
- Rgs18 (located in cytoplasm) [direct assay: PMID 11342430]